NHE-1 inhibition (cariporide) prevents EMPA's effects on glucose 13C labeling of lactate in db/db hearts
Empagliflozin Decreases Lactate Generation in an NHE-1 Dependent Fashion and Increases α-Ketoglutarate Synthesis From Palmitate in Type II Diabetic Mouse Hearts. Hong Zhang, et al. Front Cardiovasc Med. 2020;7:592233. PMC7746656, F4

NHE-1 inhibition (cariporide) prevents EMPA's effects on glucose 13C labeling of lactate in db/db hearts. EMPA's effects on 13C-labeling in metabolites of glycolysis, pentose phosphate pathway and TCA cycle when hearts were perfused with 5.5. mM 13C glucose and 10 μM cariporide; DMSO (n = 9), EMPA (n = 8), % = % metabolite labeled with 13C; ppp = pentose phosphate pathway.

Possible Homo sapiens genes, matched automatically to the figure's text: PAEP
